Compound: 5-O-beta-D-Mycaminosyltylactone
KEGG compound C12001

Properties:
* Formula: C31H53NO8
* Exact mass: 567.3771
* Mol weight: 567.75
* Sequence: 0 Mtk  1 Mtd  2 Mtd  3 Man  4 Mte  5 Etk  6 Mtk  7 Man
* Type: PK
* Organism: Streptomyces fradiae
* Gene: 0-2 tylG [UP:O33954]; 3 tylG [UP:O33955]; 4-5 tylG [UP:O33956]; 6 tylG [UP:O33957]; 7 tylG [UP:O33958]

Reactions:
* 5-O-beta-D-Mycaminosyltylactone + 2 NADPH + 2 Oxygen + 2 H+ <=> 20-Oxo-5-O-beta-mycaminosyltylactone + 2 NADP+ + 3 H2O (R06449)
* Tylactone + dTDP-D-mycaminose <=> 5-O-beta-D-Mycaminosyltylactone + dTDP (R06450, EC 2.4.1.316)

Pathways:
* Biosynthesis of 12-, 14- and 16-membered macrolides (map00522)
* Metabolic pathways (map01100)
* Biosynthesis of secondary metabolites (map01110)

Modules:
* Tylosin biosynthesis, methylmalonyl-CoA + malonyl-CoA => tylactone => tylosin (M00773)

Classification:
* Lipids > PK  Polyketides > PK04 Macrolides and lactone polyketides

Cross-references:
* PubChem: 14162
* ChEBI: 29491
* NIKKAJI: J2.779.934E
